Reaction: H2O + 1-Phosphatidyl-D-myo-inositol <-> Carboxylate + 1-Acylglycerophosphoinositol (SABIO-RK)